Pathway induction after pathophysiologic stimulation of BSMC by three coordinate stimuli: strain, hypoxia, and damaged matrix
Mammalian Target of Rapamycin (mTOR) Induces Proliferation and De-Differentiation Responses to Three Coordinate Pathophysiologic Stimuli (Mechanical Strain, Hypoxia, and Extracellular Matrix Remodeling) in Rat Bladder Smooth Muscle. Karen J. Aitken, et al. Am J Pathol. 2010 Jan;176(1):304-319. PMC2797892, F10

Model of pathway induction after pathophysiologic stimulation of BSMC by three coordinate stimuli: strain, hypoxia, and damaged matrix. Bladder obstruction leads to strain injury of the bladder smooth muscle. Strain injury is associated with microvascular compression and consequent hypoxia as well as matrix metalloprotease activation and consequent alteration of the ECM. These three coordinate stimuli, hypoxia, strain (directly) and damaged matrix can lead to increased signaling through mTOR, inhibited by rapamycin, as well as parallel pathways ERK, JAK2/STAT3 and p38. EIF4E is strain-activated, but not in an mTOR dependent manner, suggesting that in BSMC strain activates EIF4E through other pathways (EGFR-dependent, p38-dependent), which prevent inhibition by rapamycin under strain 4EBP upstream of EIF E and downstream of mTOR is inhibited by in vivo obstruction in contrast to strain in vitro. (see Discussion). STAT3 phosphorylation is also induced by strain, but is also basally induced by rapamycin. Phosphorylation of S6K on the other hand is augmented by strain, hypoxia, and, as with S6, is inhibited by rapamycin. S6K appears to initiate the de-differentiating response. However, STAT3, ERK and S6K inhibition all prevent proliferation in response to obstruction-related stimuli in BSMC, suggesting a common intermediary in all three pathways.

Possible Homo sapiens genes, matched automatically to the figure's text: MTOR, JAK2, STAT3, EIF4E
